Pathway: D-ribose degradation
Organism: Salmonella gallinarum (strain 287/91 / NCTC 13346)

Class: Carbohydrate metabolism

Sub-pathway: D-ribose 5-phosphate from beta-D-ribopyranose
Step 1 of 2: D-ribose pyranase, gene rbsD (SG3552), UniProt B5RFU7, EC 5.4.99.62
  beta-D-ribopyranose = beta-D-ribofuranose [RHEA:25432]
  Location: Cytoplasm
  Function: Catalyzes the interconversion of beta-pyran and beta-furan forms of D-ribose.
  Evidence for the pathway: by sequence model
